Hypertrophic Cardiomyopathy: A Vicious Cycle Triggered by Sarcomere Mutations and Secondary Disease Hits
Hypertrophic Cardiomyopathy: A Vicious Cycle Triggered by Sarcomere Mutations and Secondary Disease Hits. Paul J.M. Wijnker, et al. Antioxid Redox Signal. 2019 Aug 1;31(4):318-358. PMC6602117, F6

Excitation/contraction energetics coupling in healthy cardiomyocytes. Left, Ca2+-induced Ca2+-release from the SR increases cytosolic [Ca2±], leading to activation of myofilaments. Ca2+-release from myofilaments allows for myofilament relaxation. Right, Zoomed view of the creatine (Cr) and phosphocreatine (PCr) export pathway in healthy cardiomyocytes. Mitochondrial ATP synthase regenerates ATP from ADP, which via mitochondrial CK the phosphoryl group in ATP is used to generate PCr inside the mitochondria. Muscle CK uses the shuttled PCr to rapidly regenerate ATP from ADP at the myofilaments. CK, creatine kinase; NCX, Na+/Ca2+ exchanger. Color images are available online.
